1,3-dipropyl-8-cyclopentylxanthine
Cavia porcellus, Comparative Toxicogenomics Database, MeSH C051360

Interactions in context:
- 1,3-dipropyl-8-cyclopentylxanthine binds to and results in decreased activity of ADORA1 protein (PMID 16793905)
